Organism: Mus musculus
Source: miRTarBase
Content: experimentally tested microRNA to target interactions; genes are those of the organism named

Repressed targets with strong evidence (1):
- Tubb4b (tubulin, beta 4B class IVB): Luciferase reporter assay, RNA-seq, qRT-PCR; PMID 34039711

Weak evidence from HITS-CLIP, PMID 19536157 (1):
Prex2

Weak evidence from HITS-CLIP, PMID 21258322 (27):
Ankrd28, B3glct, Bloc1s3, Cd93, Cenpl, Cercam, Cnnm3, Ctsa, Dusp11, Epb42, Mapre1, Mbd4, Phc3, Pin1, Rab11b, Rheb, Sco1, Sema4b, Sgk3, Siral2, Slc35e2, Smco1, Trim36, Trmt10a, Wipf2,
Zfp317, Zfp446

Weak evidence from HITS-CLIP, PMID 23142080 (10):
Cemip, Fyco1, Med22, Rgs17, Shisa7, St6galnac3, Tbc1d2, Ubp1, Vps9d1, Ywhag

Weak evidence from HITS-CLIP, PMID 25083871 (2):
- Dnase2a (deoxyribonuclease II alpha)
- Mrm3 (mitochondrial rRNA methyltransferase 3)

microRNA: mmu-miR-449b
